smf (ZFIN:ZDB-GENE-070117-2369)
Organism: Danio rerio
Type: Gene Ontology causal activity model

Annotated activities:
- ZDB-GENE-070117-2369 acts causally upstream of or within developmental process [PMID 24173565]